Roles of IL-7 signals in pre-TCR development and the homeostasis of T cells
New insights into IL-7 signaling pathways during early and late T cell development. Na Niu, et al. Cell Mol Immunol. 2013 May;10(3):187-189. PMC4012780, Figure 1

Roles of IL-7 signals in pre-TCR development and the homeostasis of T cells. (a) The IL-7/Jak3/NFATc1 pathway functions as an alternative independent mechanism behind early T-cell development. Binding between IL-7 and the IL-7R induces the activation of Jak3, which phosphorylates Tyr371 of NFATc1, and facilitates NFATc1 translocation into the nucleus. This translocation produces downstream effectors that are involved in the function and differentiation of T cells. IL-7/Jak3/NFATc1 signaling cooperates with IL-7/Jak3/STAT5 signaling to synthesize Bcl-2, which is essential for early T-cell development. (b) IL-7 signaling regulates the homeostasis of CD8+ T cells in a duration-dependent manner. Intermittent IL-7 signaling together with TCRs is critical for the quiescence and survival of T cells. Continuous IL-7 signaling leads to the production of IFN-γ, which triggers T-cell apoptosis, termed CICD. CICD, cytokine-induced cell death; IL-7R, IL-7 receptor; TCR, T-cell antigen receptor.
